ATG1 (SGD:S000003148)
Organism: Saccharomyces cerevisiae S288C
Type: Gene Ontology causal activity model

Annotated activities:
- ATG1 acts in autophagosome assembly (part of cellular response to nitrogen starvation) [direct assay: PMID 18725539]
- ATG1 acts in autophagosome assembly [mutant phenotype: PMID 22778255, PMID 9224897]
- ATG1 acts in cytoplasm to vacuole targeting by the Cvt pathway [mutant phenotype: PMID 10995454, PMID 12589048]
- ATG1 acts in piecemeal microautophagy of the nucleus [mutant phenotype: PMID 18701704]
- ATG1 acts in nucleophagy [mutant phenotype: PMID 22768199]
- ATG1 acts in autophagy of mitochondrion [mutant phenotype: PMID 19793921]
- ATG1 acts in autophagy [mutant phenotype: PMID 23382696]
- ATG1 acts in macroautophagy (part of cellular response to potassium ion starvation) [mutant phenotype: PMID 32788210]
- ATG1 acts in reticulophagy [mutant phenotype: PMID 26181331]
- ATG1 has protein kinase activity [high throughput direct assay: PMID 16319894]
- ATG1 has protein serine/threonine kinase activity; input AMD1 [direct assay: PMID 25921291]
- ATG1 has protein serine/threonine kinase activity; part of negative regulation of protein binding; primary input ATG9 [direct assay: PMID 42477132]
- ATG1 has protein serine/threonine kinase activity; input HOM3 [direct assay: PMID 25921291]
- ATG1 has protein serine/threonine kinase activity [direct assay, mutant phenotype: PMID 22885598, PMID 9224897]
Other statements:
- ATG1 (located in autophagosome membrane) [direct assay: PMID 22885598]
- ATG1 (located in cytosol) [direct assay: PMID 9190802]
- ATG1 (located in cytosol) [high throughput direct assay: PMID 26928762]
- ATG1 (located in phagophore assembly site) [direct assay: PMID 11689437]
- ATG1 (located in phagophore assembly site) [direct assay: PMID 15659643]
- ATG1 (located in phagophore assembly site) [direct assay: PMID 18497569]
- ATG1 (located in phagophore) [direct assay: PMID 23549786]
- ATG1 (located in vacuole-isolation membrane contact site) [direct assay: PMID 23549786]
- ATG1 (part of Atg1/ULK1 kinase complex) [direct assay: PMID 26753620]
- ATG1 (part of Atg1/ULK1 kinase complex) [physical interaction: PMID 15743910]